Serine hydroxymethyltransferase (UniProt Q53ET7, HMDBP08985)

Organism: Homo sapiens
Type: enzyme
General function: Involved in catalytic activity
Specific function: Interconversion of serine and glycine
Domains: SHMT (PF00464)

Associated metabolites
Pyridoxal 5'-phosphate

Gene Ontology
Function: catalytic activity; glycine hydroxymethyltransferase activity; methyltransferase activity; transferase activity, transferring one-carbon groups; pyridoxal phosphate binding; cofactor binding; binding; transferase activity
Process: l-serine metabolic process; metabolic process; glycine metabolic process; serine family amino acid metabolic process; cellular metabolic process; cellular amino acid metabolic process; cellular amino acid and derivative metabolic process

References
PMID 8125298, PMID 9373149